Transport, Inner Membrane

Organism: Mycoplasma genitalium G37
Source: MgenCyc 16.0

Identifier: TRANS_INNER
Pathway class: Pathway

Reactions in order:
1. acetate [e] + hydrogen ion [e] <=> acetate [c] + hydrogen ion [c] (TX_ACUP)
   no enzyme is linked to this step in the database
2. D-Fructose [e] + phosphoenolpyruvate [c] => D-Fructose 1-phosphate [c] + pyruvate [c] (TX_FRUPTS)
   enzyme: D-fructose transport via PEP:Pyr PTS, encoded by PTS system, HPr (MG_041) + PTS system, fructose-specific IIABC component (MG_062) + PTS system, E1 (MG_429); located in m
3. D-Glucose [e] + phosphoenolpyruvate [c] => D-Glucose 6-phosphate [c] + pyruvate [c] (TX_GLCPTS)
   enzyme: D-glucose transport via PEP:Pyr PTS, encoded by PTS system, HPr (MG_041) + PTS system, glucose-specific IIABC component (MG_069) + PTS system, E1 (MG_429); located in m
4. ATP [c] + L-glutamine [e] + water [c] => ADP [c] + L-glutamine [c] + hydrogen ion [c] + phosphate [c] (TX_GLNHPQ)
   no enzyme is linked to this step in the database
5. L-alanyl-L-alanine [e] + ATP [c] + water [c] => ADP [c] + L-alanyl-L-alanine [c] + hydrogen ion [c] + phosphate [c] (EC 3.6.3.23; TX_OppB_Ala)
   enzyme: oligopeptide (Ala) transport via ABC system, encoded by oligopeptide ABC transporter, permease protein (MG_077) + oligopeptide ABC transporter, permease protein (MG_078) + oligopeptide ABC transporter, ATP-binding protein (MG_079) + oligopeptide ABC transporter, ATP-binding protein (MG_080) + oligopeptide ABC transporter, substrate binding protein (MG_321); located in m
6. L-arginyl-L-arginine [e] + ATP [c] + water [c] => ADP [c] + L-arginyl-L-arginine [c] + hydrogen ion [c] + phosphate [c] (EC 3.6.3.23; TX_OppB_Arg)
   enzyme: oligopeptide (Arg) transport via ABC system, encoded by oligopeptide ABC transporter, permease protein (MG_077) + oligopeptide ABC transporter, permease protein (MG_078) + oligopeptide ABC transporter, ATP-binding protein (MG_079) + oligopeptide ABC transporter, ATP-binding protein (MG_080) + oligopeptide ABC transporter, substrate binding protein (MG_321); located in m
7. L-asparaginyl-L-asparagine [e] + ATP [c] + water [c] => ADP [c] + L-asparaginyl-L-asparagine [c] + hydrogen ion [c] + phosphate [c] (EC 3.6.3.23; TX_OppB_Asn)
   enzyme: oligopeptide (Asn) transport via ABC system, encoded by oligopeptide ABC transporter, permease protein (MG_077) + oligopeptide ABC transporter, permease protein (MG_078) + oligopeptide ABC transporter, ATP-binding protein (MG_079) + oligopeptide ABC transporter, ATP-binding protein (MG_080) + oligopeptide ABC transporter, substrate binding protein (MG_321); located in m
8. L-aspartyl-L-aspartic Acid [e] + ATP [c] + water [c] => ADP [c] + L-aspartyl-L-aspartic Acid [c] + hydrogen ion [c] + phosphate [c] (EC 3.6.3.23; TX_OppB_Asp)
   enzyme: oligopeptide (Asp) transport via ABC system, encoded by oligopeptide ABC transporter, permease protein (MG_077) + oligopeptide ABC transporter, permease protein (MG_078) + oligopeptide ABC transporter, ATP-binding protein (MG_079) + oligopeptide ABC transporter, ATP-binding protein (MG_080) + oligopeptide ABC transporter, substrate binding protein (MG_321); located in m
9. ATP [c] + L-cysteinyl-L-cysteine [e] + water [c] => ADP [c] + L-cysteinyl-L-cysteine [c] + hydrogen ion [c] + phosphate [c] (EC 3.6.3.23; TX_OppB_Cys)
   enzyme: oligopeptide (Cys) transport via ABC system, encoded by oligopeptide ABC transporter, permease protein (MG_077) + oligopeptide ABC transporter, permease protein (MG_078) + oligopeptide ABC transporter, ATP-binding protein (MG_079) + oligopeptide ABC transporter, ATP-binding protein (MG_080) + oligopeptide ABC transporter, substrate binding protein (MG_321); located in m
10. ATP [c] + L-glutaminyl-L-glutamine [e] + water [c] => ADP [c] + L-glutaminyl-L-glutamine [c] + hydrogen ion [c] + phosphate [c] (EC 3.6.3.23; TX_OppB_Gln)
   enzyme: oligopeptide (Gln) transport via ABC system, encoded by oligopeptide ABC transporter, permease protein (MG_077) + oligopeptide ABC transporter, permease protein (MG_078) + oligopeptide ABC transporter, ATP-binding protein (MG_079) + oligopeptide ABC transporter, ATP-binding protein (MG_080) + oligopeptide ABC transporter, substrate binding protein (MG_321); located in m
11. ATP [c] + L-glutamyl-L-glutamic acid [e] + water [c] => ADP [c] + L-glutamyl-L-glutamic acid [c] + hydrogen ion [c] + phosphate [c] (EC 3.6.3.23; TX_OppB_Glu)
   enzyme: oligopeptide (Glu) transport via ABC system, encoded by oligopeptide ABC transporter, permease protein (MG_077) + oligopeptide ABC transporter, permease protein (MG_078) + oligopeptide ABC transporter, ATP-binding protein (MG_079) + oligopeptide ABC transporter, ATP-binding protein (MG_080) + oligopeptide ABC transporter, substrate binding protein (MG_321); located in m
12. ATP [c] + L-glycyl-L-glycine [e] + water [c] => ADP [c] + L-glycyl-L-glycine [c] + hydrogen ion [c] + phosphate [c] (EC 3.6.3.23; TX_OppB_Gly)
   enzyme: oligopeptide (Gly) transport via ABC system, encoded by oligopeptide ABC transporter, permease protein (MG_077) + oligopeptide ABC transporter, permease protein (MG_078) + oligopeptide ABC transporter, ATP-binding protein (MG_079) + oligopeptide ABC transporter, ATP-binding protein (MG_080) + oligopeptide ABC transporter, substrate binding protein (MG_321); located in m
13. ATP [c] + water [c] + L-histidyl-L-histidine [e] => ADP [c] + hydrogen ion [c] + L-histidyl-L-histidine [c] + phosphate [c] (EC 3.6.3.23; TX_OppB_His)
   enzyme: oligopeptide (His) transport via ABC system, encoded by oligopeptide ABC transporter, permease protein (MG_077) + oligopeptide ABC transporter, permease protein (MG_078) + oligopeptide ABC transporter, ATP-binding protein (MG_079) + oligopeptide ABC transporter, ATP-binding protein (MG_080) + oligopeptide ABC transporter, substrate binding protein (MG_321); located in m
14. ATP [c] + water [c] + L-isoleucyl-L-isoleucine [e] => ADP [c] + hydrogen ion [c] + L-isoleucyl-L-isoleucine [c] + phosphate [c] (EC 3.6.3.23; TX_OppB_Ile)
   enzyme: oligopeptide (Ile) transport via ABC system, encoded by oligopeptide ABC transporter, permease protein (MG_077) + oligopeptide ABC transporter, permease protein (MG_078) + oligopeptide ABC transporter, ATP-binding protein (MG_079) + oligopeptide ABC transporter, ATP-binding protein (MG_080) + oligopeptide ABC transporter, substrate binding protein (MG_321); located in m
15. ATP [c] + water [c] + L-leucyl-L-leucine [e] => ADP [c] + hydrogen ion [c] + L-leucyl-L-leucine [c] + phosphate [c] (EC 3.6.3.23; TX_OppB_Leu)
   enzyme: oligopeptide (Leu) transport via ABC system, encoded by oligopeptide ABC transporter, permease protein (MG_077) + oligopeptide ABC transporter, permease protein (MG_078) + oligopeptide ABC transporter, ATP-binding protein (MG_079) + oligopeptide ABC transporter, ATP-binding protein (MG_080) + oligopeptide ABC transporter, substrate binding protein (MG_321); located in m
16. ATP [c] + water [c] + L-lysyl-L-lysine [e] => ADP [c] + hydrogen ion [c] + L-lysyl-L-lysine [c] + phosphate [c] (EC 3.6.3.23; TX_OppB_Lys)
   enzyme: oligopeptide (Lys) transport via ABC system, encoded by oligopeptide ABC transporter, permease protein (MG_077) + oligopeptide ABC transporter, permease protein (MG_078) + oligopeptide ABC transporter, ATP-binding protein (MG_079) + oligopeptide ABC transporter, ATP-binding protein (MG_080) + oligopeptide ABC transporter, substrate binding protein (MG_321); located in m
17. ATP [c] + water [c] + L-methionyl-L-methionine [e] => ADP [c] + hydrogen ion [c] + L-methionyl-L-methionine [c] + phosphate [c] (EC 3.6.3.23; TX_OppB_Met)
   enzyme: oligopeptide (Met) transport via ABC system, encoded by oligopeptide ABC transporter, permease protein (MG_077) + oligopeptide ABC transporter, permease protein (MG_078) + oligopeptide ABC transporter, ATP-binding protein (MG_079) + oligopeptide ABC transporter, ATP-binding protein (MG_080) + oligopeptide ABC transporter, substrate binding protein (MG_321); located in m
18. ATP [c] + water [c] + L-phenylalanyl-L-phenylalanine [e] => ADP [c] + hydrogen ion [c] + L-phenylalanyl-L-phenylalanine [c] + phosphate [c] (EC 3.6.3.23; TX_OppB_Phe)
   enzyme: oligopeptide (Phe) transport via ABC system, encoded by oligopeptide ABC transporter, permease protein (MG_077) + oligopeptide ABC transporter, permease protein (MG_078) + oligopeptide ABC transporter, ATP-binding protein (MG_079) + oligopeptide ABC transporter, ATP-binding protein (MG_080) + oligopeptide ABC transporter, substrate binding protein (MG_321); located in m
19. ATP [c] + water [c] + L-prolyl-L-proline [e] => ADP [c] + hydrogen ion [c] + phosphate [c] + L-prolyl-L-proline [c] (EC 3.6.3.23; TX_OppB_Pro)
   enzyme: oligopeptide (Pro) transport via ABC system, encoded by oligopeptide ABC transporter, permease protein (MG_077) + oligopeptide ABC transporter, permease protein (MG_078) + oligopeptide ABC transporter, ATP-binding protein (MG_079) + oligopeptide ABC transporter, ATP-binding protein (MG_080) + oligopeptide ABC transporter, substrate binding protein (MG_321); located in m
20. ATP [c] + water [c] + L-seryl-L-serine [e] => ADP [c] + hydrogen ion [c] + phosphate [c] + L-seryl-L-serine [c] (EC 3.6.3.23; TX_OppB_Ser)
   enzyme: oligopeptide (Ser) transport via ABC system, encoded by oligopeptide ABC transporter, permease protein (MG_077) + oligopeptide ABC transporter, permease protein (MG_078) + oligopeptide ABC transporter, ATP-binding protein (MG_079) + oligopeptide ABC transporter, ATP-binding protein (MG_080) + oligopeptide ABC transporter, substrate binding protein (MG_321); located in m
21. ATP [c] + water [c] + L-threonyl-L-threonine [e] => ADP [c] + hydrogen ion [c] + phosphate [c] + L-threonyl-L-threonine [c] (EC 3.6.3.23; TX_OppB_Thr)
   enzyme: oligopeptide (Thr) transport via ABC system, encoded by oligopeptide ABC transporter, permease protein (MG_077) + oligopeptide ABC transporter, permease protein (MG_078) + oligopeptide ABC transporter, ATP-binding protein (MG_079) + oligopeptide ABC transporter, ATP-binding protein (MG_080) + oligopeptide ABC transporter, substrate binding protein (MG_321); located in m
22. ATP [c] + water [c] + L-trytophanyl-L-trytophan [e] => ADP [c] + hydrogen ion [c] + phosphate [c] + L-trytophanyl-L-trytophan [c] (EC 3.6.3.23; TX_OppB_Trp)
   enzyme: oligopeptide (Trp) transport via ABC system, encoded by oligopeptide ABC transporter, permease protein (MG_077) + oligopeptide ABC transporter, permease protein (MG_078) + oligopeptide ABC transporter, ATP-binding protein (MG_079) + oligopeptide ABC transporter, ATP-binding protein (MG_080) + oligopeptide ABC transporter, substrate binding protein (MG_321); located in m
23. ATP [c] + water [c] + L-tyrosyl-L-tyrosine [e] => ADP [c] + hydrogen ion [c] + phosphate [c] + L-tyrosyl-L-tyrosine [c] (EC 3.6.3.23; TX_OppB_Tyr)
   enzyme: oligopeptide (Tyr) transport via ABC system, encoded by oligopeptide ABC transporter, permease protein (MG_077) + oligopeptide ABC transporter, permease protein (MG_078) + oligopeptide ABC transporter, ATP-binding protein (MG_079) + oligopeptide ABC transporter, ATP-binding protein (MG_080) + oligopeptide ABC transporter, substrate binding protein (MG_321); located in m
24. ATP [c] + water [c] + L-valyl-L-valine [e] => ADP [c] + hydrogen ion [c] + phosphate [c] + L-valyl-L-valine [c] (EC 3.6.3.23; TX_OppB_Val)
   enzyme: oligopeptide (Val) transport via ABC system, encoded by oligopeptide ABC transporter, permease protein (MG_077) + oligopeptide ABC transporter, permease protein (MG_078) + oligopeptide ABC transporter, ATP-binding protein (MG_079) + oligopeptide ABC transporter, ATP-binding protein (MG_080) + oligopeptide ABC transporter, substrate binding protein (MG_321); located in m
25. 2-aminoethylphosphonate [e] + ATP [c] + water [c] => ADP [c] + 2-aminoethylphosphonate [c] + hydrogen ion [c] + phosphate [c] (TX_PHNT)
   enzyme: 2-aminoethylphosphonate transport via ABC system, encoded by phosphonate ABC transporter, substrate binding protein (P37), putative (MG_289) + phosphonate ABC transporter, ATP-binding protein, putative (MG_290) + phosphonate ABC transporter, permease protein (P69), putative (MG_291); located in m
26. ATP [c] + water [c] + D-ribose [e] => ADP [c] + hydrogen ion [c] + phosphate [c] + D-ribose [c] (TX_RIBUP)
   enzyme: D-ribose transport via ABC system, encoded by Monosaccharide (riboside/galactoside) ABC transporter, substrate binding protein (MG_040) + Monosaccharide (riboside/galactoside) ABC transporter, ATP-binding protein (MG_119) + Monosaccharide (riboside/galactoside) ABC transporter, permease protein (MG_120) + Monosaccharide (riboside/galactoside) ABC transporter, permease protein (MG_121); located in m
27. ATP [c] + water [c] + spermidine [e] => ADP [c] + hydrogen ion [c] + phosphate [c] + spermidine [c] (TX_SPMDUP1)
   enzyme: spermidine transport via ABC system, encoded by spermidine/putrescine (polyamine) ABC transporter, ATP-binding protein, putative (MG_042) + spermidine/putrescine (polyamine) ABC transporter, permease protein, putative (MG_043) + spermidine/putrescine (polyamine) ABC transporter, permease protein, putative (MG_044) + spermidine/putrescine (polyamine) ABC transporter, spermidine/putrescine binding protein, putative (MG_045); located in m
28. ATP [c] + water [c] + putrescine [e] => ADP [c] + hydrogen ion [c] + phosphate [c] + putrescine [c] (TX_SPRDUP2)
   enzyme: putrescine transport via ABC system, encoded by spermidine/putrescine (polyamine) ABC transporter, ATP-binding protein, putative (MG_042) + spermidine/putrescine (polyamine) ABC transporter, permease protein, putative (MG_043) + spermidine/putrescine (polyamine) ABC transporter, permease protein, putative (MG_044) + spermidine/putrescine (polyamine) ABC transporter, spermidine/putrescine binding protein, putative (MG_045); located in m
29. D-Glucose 6-phosphate [e] + 2 phosphate [c] => D-Glucose 6-phosphate [c] + 2 phosphate [e] (TX_UHPT1)
   enzyme: Glucose-6-phosphate transport via phosphate antiport, encoded by Mycoplasma MFS transporter (MG_061); located in m
30. L-fucose 1-phosphate [e] + 2 phosphate [c] => L-fucose 1-phosphate [c] + 2 phosphate [e] (TX_UHPT2)
   enzyme: Fucose-1-phosphate transport via phosphate antiport, encoded by Mycoplasma MFS transporter (MG_061); located in m
31. D-Mannose 6-phosphate [e] + 2 phosphate [c] => D-Mannose 6-phosphate [c] + 2 phosphate [e] (TX_UHPT3)
   enzyme: Mannose-6-phosphate transport via phosphate antiport, encoded by Mycoplasma MFS transporter (MG_061); located in m

Genes (17): PTS system, HPr, PTS system, fructose-specific IIABC component, PTS system, E1, PTS system, glucose-specific IIABC component, oligopeptide ABC transporter, permease protein, oligopeptide ABC transporter, ATP-binding protein, oligopeptide ABC transporter, substrate binding protein, phosphonate ABC transporter, substrate binding protein (P37), putative, phosphonate ABC transporter, ATP-binding protein, putative, phosphonate ABC transporter, permease protein (P69), putative, Monosaccharide (riboside/galactoside) ABC transporter, substrate binding protein, Monosaccharide (riboside/galactoside) ABC transporter, ATP-binding protein, Monosaccharide (riboside/galactoside) ABC transporter, permease protein, spermidine/putrescine (polyamine) ABC transporter, ATP-binding protein, putative, spermidine/putrescine (polyamine) ABC transporter, permease protein, putative, spermidine/putrescine (polyamine) ABC transporter, spermidine/putrescine binding protein, putative, Mycoplasma MFS transporter
